OptFlux repository model iCyc792: glycocholate metabolism (bacteria)
Organism: an organism that the file does not name
1 reaction and 1 gene.
The model file names no subsystems; reactions are grouped by the subsystem or pathway that their identifiers have in BiGG, VMH, KEGG or MetaCyc, so a group may be only a fragment of its pathway.

reaction | equation | compartment | EC | gene rule | PMID
rxn02012: 3alpha,7alpha,12alpha-Trihydroxy-5beta-cholanate:NAD+ | NAD + Cholate <-> NADH + H+ + 3alpha,12alpha-Dihydroxy-7-oxo-5beta-cholanate | cytosol | 1.1.1.159 | PCC7424_0224 | -